# AAA ATPases
Class: enzyme

Members:
caseinolytic mitochondrial matrix peptidase proteolytic subunit: CLPP (caseinolytic mitochondrial matrix peptidase proteolytic subunit)
katanin catalytic subunit A1: KATNA1 (katanin catalytic subunit A1)
lon peptidase 1, mitochondrial: LONP1 (lon peptidase 1, mitochondrial)